A KEGG ortholog group

Functional classification
- KEGG Orthology (KO) > Brite Hierarchies > Protein families: genetic information processing > Chromosome and associated proteins
- Chromosome and associated proteins > Eukaryotic type > Histone modification proteins > HMTs (histone methyltransferases) > HKMTs (histone lysine methyltransferases)

Name of this ortholog: N-lysine methyltransferase SETD6
KEGG ortholog K05302
Symbol: SETD6
EC: 2.1.1.-

Genes in model organisms
- Homo sapiens (human): SETD6
- Mus musculus (house mouse): Setd6
- Saccharomyces cerevisiae (budding yeast): RKM4
- Rattus norvegicus (rat): Setd6
- Danio rerio (zebrafish): setd6
- Schizosaccharomyces pombe (fission yeast): set13
- Oryza sativa japonica (Japanese rice): 4324838

Cross-references
- GO: 0016279

References
- Levy D et al. Lysine methylation of the NF-kappaB subunit RelA by SETD6 couples activity of the histone methyltransferase GLP at chromatin to tonic repression of NF-kappaB signaling. Nat Immunol 12:29-36 (2011) doi:10.1038/ni.1968
- O'Neill DJ et al. SETD6 controls the expression of estrogen-responsive genes and proliferation of breast carcinoma cells. Epigenetics 9:942-50 (2014) doi:10.4161/epi.28864
